Nuclear lamina (from Wikipedia: Nuclear lamina)
Calcitox-aging counterbalanced by endogenous farnesol-like sesquiterpenoids: An undervalued evolutionarily ancient key signaling pathway. Arnold De Loof. Commun Integr Biol. 2017;10(4):e1341024. PMC5595427, F11

Nuclear lamina (from Wikipedia: Nuclear lamina). The localization of lamins just underneath the nuclear envelope is shown in an electron-micrograph and in a schematic representation. For full details, see Wikipedia.

Possible Homo sapiens genes, matched automatically to the figure's text: NPC1, HSP90AA1, TMPO, ERBIN, FAM168B, FOS, FOSB, FOSL1, FOSL2
